An enzyme

Reaction:
- ATP + tetrahydropteroyl-[gamma-Glu]n + L-glutamate = ADP + phosphate + tetrahydropteroyl-[gamma-Glu]n+1

Reactions in KEGG:
- ATP + 10-Formyltetrahydrofolate + L-Glutamate <=> ADP + Orthophosphate + (6R)-10-Formyltetrahydropteroyldiglutamate (R01654)
- ATP + Dihydropteroate + L-Glutamate <=> ADP + Orthophosphate + Dihydrofolate (R02237)
- n-1 ATP + (6R)-10-Formyltetrahydropteroyldiglutamate + n-1 L-Glutamate <=> n-1 ADP + n-1 Orthophosphate + 10-Formyltetrahydrofolylpolyglutamate (R05197)
- ATP + Tetrahydrofolate + L-Glutamate <=> ADP + Orthophosphate + THF-L-glutamate (R00942)
- ATP + THF-polyglutamate(n) + L-Glutamate <=> ADP + Orthophosphate + THF-polyglutamate(n+1) (R04241)

Substrates:
- ATP; tetrahydropteroyl-[gamma-Glu]n; L-glutamate

Products:
- ADP; phosphate; tetrahydropteroyl-[gamma-Glu]n+1

Pathways:
- Folate biosynthesis (map00790)
- Metabolic pathways (map01100)

This enzyme is tetrahydrofolate synthase.
EC 6.3.2.17
Class: Ligases > Forming carbon-nitrogen bonds > Acid-D-amino-acid ligases (peptide synthases)
Systematic name: tetrahydropteroyl-gamma-polyglutamate:L-glutamate gamma-ligase (ADP-forming)
Also called: folylpolyglutamate synthase; folate polyglutamate synthetase; formyltetrahydropteroyldiglutamate synthetase; N10-formyltetrahydropteroyldiglutamate synthetase; folylpoly-gamma-glutamate synthase; folylpolyglutamyl synthetase; folylpoly(gamma-glutamate) synthase; folylpolyglutamate synthetase; FPGS; tetrahydrofolylpolyglutamate synthase; tetrahydrofolate:L-glutamate gamma-ligase (ADP-forming); tetrahydropteroyl-[gamma-Glu]n:L-glutamate gamma-ligase (ADP-forming)

Comment:
- In some bacteria, a single protein catalyses both this activity and that of EC 6.3.2.12, dihydrofolate synthase [3], the combined activity of which leads to the formation of the cofactor polyglutamated tetrahydropteroate (H4PteGlun), i.e. various tetrahydrofolates (H4folate). In contrast, the activities are located on separate proteins in most eukaryotes studied to date [4]. In Arabidopsis thaliana, this enzyme is present as distinct isoforms in the mitochondria, the cytosol and the chloroplast. Each isoform is encoded by a separate gene, a situation that is unique among eukaryotes [4]. As the affinity of folate-dependent enzymes increases markedly with the number of glutamic residues, the tetrahydropteroyl polyglutamates are the preferred cofactors of C1 metabolism. (reviewed in [5]). The enzymes from different sources (particularly eukaryotes versus prokaryotes) have different substrate specificities with regard to one-carbon substituents and the number of glutamate residues present on the tetrahydrofolates.

Orthologs:
- dihydrofolate synthase / folylpolyglutamate synthase (folC, K11754): E. coli folC
- dihydrofolate synthase / folylpolyglutamate synthase (folC2, K22099)
- folylpolyglutamate synthase (FPGS, K01930): human FPGS; budding yeast MET7; Arabidopsis DFC, DFD, DFB

History:
- EC 6.3.2.17 created 1984, modified 2003, modified 2005

References:
- Cichowicz DJ et al. Folylpoly-gamma-glutamate synthesis by bacteria and mammalian cells. Mol Cell Biochem 39:209-28 (1981) PMID:6458762
- McGuire JJ and Bertino JR. Enzymatic synthesis and function of folylpolyglutamates. Mol Cell Biochem 38 Spec No:19-48 (1981) PMID:7027025
- Bognar AL et al. Folylpoly-gamma-glutamate synthetase-dihydrofolate synthetase. Cloning and high expression of the Escherichia coli folC gene and purification and properties of the gene product. J Biol Chem 260:5625-30 (1985) PMID:2985605
- Ravanel S et al. Tetrahydrofolate biosynthesis in plants: molecular and functional characterization of dihydrofolate synthetase and three isoforms of folylpolyglutamate synthetase in Arabidopsis thaliana. Proc Natl Acad Sci U S A 98:15360-5 (2001) PMID:11752472
- Cossins EA and Chen L. Folates and one-carbon metabolism in plants and fungi. Phytochemistry 45:437-52 (1997) PMID:9190084
- Cherest H et al. Polyglutamylation of folate coenzymes is necessary for methionine biosynthesis and maintenance of intact mitochondrial genome in Saccharomyces cerevisiae. J Biol Chem 275:14056-63 (2000) PMID:10799479
